Pathway figure: Schematic model for Cbl-b in BCR- and CD40-mediated signaling pathways Activation of CD40-dependent signaling pathway is mediated primarily by several TNFR-associated factor (TRAF) protein family members including TRAF2, 3, 5, and 6
Paper: Modulation of B cell activation threshold mediated by BCR/CD40 costimulation by targeting Cbl-b for ubiquitination. Na Tang, et al. Biochem Biophys Rep. 2019 Jul;18:100641. PMC6487278, F4
Possible Homo sapiens genes, matched automatically to the figure's text: BCR, LYN, SYK, BLNK, PLCG2, BTK, TRAF6, TRAF5, CD40, TRAF3, TRAF2
Possible Mus musculus genes, matched automatically to the figure's text: Bcr, Lyn, Syk, Blnk, Plcg2, Btk, Traf6, Traf5, Cd40, Traf3, Traf2, ba

Caption: Schematic model for Cbl-b in BCR- and CD40-mediated signaling pathways Activation of CD40-dependent signaling pathway is mediated primarily by several TNFR-associated factor (TRAF) protein family members including TRAF2, 3, 5, and 6. TRAFs serve as adaptor proteins that connect the cytoplasmic domain of CD40 to downstream effector molecules, such as NF-κB, JNK and p38 MAPK. CD40 stimulation may also activate several protein tyrosine kinases (PTKs) including Syk and Btk in B cells. Cbl-b inhibits the recruitment of TRAF-2 to CD40, and targets Igα, Igβ, and Syk for ubiquitination, thus inhibiting both BCR- and CD40-mediated signaling pathways. CD40 costimulation facilitates BCR-induced Cbl-b ubiquitination and degradation, thus eliminating the negative regulator Cbl-b from the BCR- and CD40-signaling pathways, and allowing optimal B cell activation to occur.
